Increase, Oxidative Stress leads to Impact on sirtuins-related aging signaling pathway gene expression
Key event relationship 3808, AOP-Wiki
Upstream event: Increase, Oxidative Stress
Downstream event: Impact on sirtuins-related aging signaling pathway gene expression

Part of:
- Binding and activation of AhR lead to cardiovascular aging (AOP 645)